Arachidic acid (cpd03848) in ModelSEED biochemistry

formula C20H39O2, charge -1, mass 311.0; SMILES CCCCCCCCCCCCCCCCCCCC(=O)[O-]; InChIKey VKOBVWXKNCXXDE-UHFFFAOYSA-M

Synonyms: (20:0); CH3-[CH2]18-COO(-); CH3-[CH2]18-COO(-1); Eicosanoic acid; Icosanoic acid; arachidate; arachidinate; eicosanoate

KEGG C06425; MetaCyc ARACHIDIC_ACID; ChEBI 32360; BiGG arach

Formed in:
- 2 NADPH + 3 H+ + Malonyl-CoA + ocdca => H2O + 2 NADP + CoA + CO2 + Arachidic acid (rxn10647)
- H2O + Icosanoyl-CoA => CoA + H+ + Arachidic acid (rxn11710, EC 3.1.2.2)
- H2O + NADP + eicosanal => NADPH + 2 H+ + Arachidic acid (rxn36361, EC 1.2.1.5)
- H2O + NAD + eicosanal => NADH + 2 H+ + Arachidic acid (rxn36362, EC 1.2.1.5)
- Arachidic acid [outside] <=> Arachidic acid [inside] (rxn39012)
- H2O + N-eicosanoyl-sphing-4-enine <=> Sphingoid + Arachidic acid (rxn51357)
- H2O + 1-eicosanoylglycerol => H+ + Glycerol + Arachidic acid (rxn52399)
Consumed in:
- 2 NADPH + 3 H+ + D-methylmalonyl-CoA + Arachidic acid <=> H2O + 2 NADP + CoA + CO2 + methyl behenic acid (rxn10705)
- ATP + CoA + Arachidic acid <=> PPi + AMP + arachidyl coenzyme A (rxn10706)
- H2O2 + H+ + Arachidic acid => 2 H2O + CO2 + 1-nonadecene (rxn23496)
- NADPH + Arachidic acid => H2O + NADP + 8 H+ + Abietal (rxn36363, EC 1.2.1.5)
- NADH + Arachidic acid => H2O + NAD + 8 H+ + Abietal (rxn36364, EC 1.2.1.5)
- NADPH + Arachidic acid => H2O + NADP + 8 H+ + levopimaradienal (rxn36365, EC 1.2.1.5)
- NADH + Arachidic acid => H2O + NAD + 8 H+ + levopimaradienal (rxn36366, EC 1.2.1.5)
- NADPH + Arachidic acid => H2O + NADP + 8 H+ + neoabietadienal (rxn36367, EC 1.2.1.5)
- NADH + Arachidic acid => H2O + NAD + 8 H+ + neoabietadienal (rxn36368, EC 1.2.1.5)
- NADPH + Arachidic acid => H2O + NADP + 8 H+ + Palustradienal (rxn36369, EC 1.2.1.5)
- NADH + Arachidic acid => H2O + NAD + 8 H+ + Palustradienal (rxn36370, EC 1.2.1.5)
- NADPH + Arachidic acid => H2O + NADP + 10 H+ + dehydroabietadienal (rxn36371, EC 1.2.1.5)
- NADH + Arachidic acid => H2O + NAD + 10 H+ + dehydroabietadienal (rxn36372, EC 1.2.1.5)
- NADPH + Arachidic acid => H2O + NADP + 8 H+ + Isopimaradienal (rxn36373, EC 1.2.1.5)
- NADH + Arachidic acid => H2O + NAD + 8 H+ + Isopimaradienal (rxn36374, EC 1.2.1.5)
- ATP + CoA + Arachidic acid <=> PPi + AMP + Icosanoyl-CoA (rxn37323, EC 6.2.1.3)
- ATP + H+ + Arachidic acid <=> PPi + (arachidoyl)adenylate (rxn41070)
- ATP + Arachidic acid + ACP <=> PPi + AMP + Arachidoyl-ACPs (rxn42176, EC 6.2.1.v)
- O2 + 2 H+ + Arachidic acid + 2 Fe(II)-[cytochrome b5] <=> H2O + 2-hydroxy-eicosanoate + 2 Fe(III)-[cytochrome b5] (rxn51072)
- Glycine + Arachidic acid <=> H2O + N-eicosanoylglycinate (rxn52403)
- ATP + Arachidic acid + holo-[(phenol)carboxyphthiodiolenone synthase] <=> PPi + AMP + icosanoyl-[(phenol)carboxyphthiodiolenone synthase] (rxn54620)